One subsystem of Ankrah2021 - Genome scale metabolic model of Drosophila gut microbe Acetobacter tropicalis (BioModels MODEL2002040004), a genome-scale metabolic model of Acetobacter tropicalis: 4 reactions and 8 genes.

1. 4-aminobutyrate transaminase, EC 2.6.1.19
   4-Aminobutanoate + 2-Oxoglutarate -> L-Glutamate + Succinic semialdehyde  (cytoplasm)
   Genes: AtDm6_0273

2. Glutamate racemase, EC 5.1.1.3
   L-Glutamate <-> D-Glutamate  (cytoplasm)
   Genes: AtDm6_2851 or AtDm6_0191

3. Succinate-semialdehyde dehydrogenase (NAD), EC 1.2.1.24, 1.2.1.16
   H2O + NAD+ + Succinic semialdehyde -> 2 H+ + NADH + Succinate  (cytoplasm)
   Genes: AtDm6_0152 or AtDm6_1154 or AtDm6_1920 or AtDm6_2793 or AtDm6_3414

4. Succinate-semialdehyde dehydrogenase (NADP), EC 1.2.1.16
   H2O + NADP+ + Succinic semialdehyde -> 2 H+ + NADPH + Succinate  (cytoplasm)
   Genes: AtDm6_0152 or AtDm6_1154 or AtDm6_1920 or AtDm6_2793 or AtDm6_3414
   Note: sad;yneI;gabD

Subsystem: Glutamate metabolism